# PCDH15
Organism: Homo sapiens
Identifier: Q96QU1
Protein name: Protocadherin-15

Regulation collected from pathway and interaction resources:
1. MYO7A (Unconventional myosin-VIIa) activates PCDH15 [SPIKE; PMID 16481439]
2. FOXP3 (Forkhead box protein P3) regulates transcription of PCDH15 [HTRIdb; PMID 20554955]
3. hsa-miR-22-5p targets the mRNA of PCDH15 [miRTarBase; PMID 31891366]
4. Binding partners, no direction known: USH1C [SPIKE; PMID 15590703]

Intercellular roles and location: adhesion, cell adhesion, cell surface, ecm, extracellular, intracellular, plasma membrane, plasma membrane transmembrane, secreted, transmembrane